CLK1
Saccharomyces cerevisiae, iPTMnet

Note: the organism is that of the substrates

Substrates (phosphorylation sites) (1):
- PTP1 (tyrosine protein phosphatase PTP1): S83 (UniProt); PMID 10480872
